Organism: Mycobacterium bovis (strain BCG / Pasteur 1173P2)

Sub-pathway: L-isoleucine from 2-oxobutanoate
Step 2 of 4: Ketol-acid reductoisomerase (NADP(+)), gene ilvC (BCG_3023c), UniProt A1KMZ6, EC 1.1.1.86
  (2R)-2,3-dihydroxy-3-methylbutanoate + NADP(+) = (2S)-2-acetolactate + NADPH + H(+) [RHEA:22068]
  (2R,3R)-2,3-dihydroxy-3-methylpentanoate + NADP(+) = (S)-2-ethyl-2-hydroxy-3-oxobutanoate + NADPH + H(+) [RHEA:13493]
  Cofactors: Mg(2+)
  Evidence for the pathway: by sequence model

Pathway: L-isoleucine biosynthesis (amino-acid biosynthesis) in Mycobacterium bovis (strain BCG / Pasteur 1173P2).
